Pathway: tetrahydrofolylpolyglutamate biosynthesis
Organism: Buchnera aphidicola subsp. Acyrthosiphon pisum (strain APS) (Acyrthosiphon pisum symbiotic bacterium)

Class: Cofactor biosynthesis

Member: Dihydrofolate synthase/folylpolyglutamate synthase, gene folC (BU167), UniProt P57265, EC 6.3.2.12, 6.3.2.17
  7,8-dihydropteroate + L-glutamate + ATP = 7,8-dihydrofolate + ADP + phosphate + H(+) [RHEA:23584]
  (6S)-5,6,7,8-tetrahydrofolyl-(gamma-L-Glu)(n) + L-glutamate + ATP = (6S)-5,6,7,8-tetrahydrofolyl-(gamma-L-Glu)(n+1) + ADP + phosphate + H(+) [RHEA:10580]
  10-formyltetrahydrofolyl-(gamma-L-Glu)(n) + L-glutamate + ATP = 10-formyltetrahydrofolyl-(gamma-L-Glu)(n+1) + ADP + phosphate + H(+) [RHEA:51904]
  (6R)-5,10-methylenetetrahydrofolyl-(gamma-L-Glu)(n) + L-glutamate + ATP = (6R)-5,10-methylenetetrahydrofolyl-(gamma-L-Glu)(n+1) + ADP + phosphate + H(+) [RHEA:51912]
  Cofactors: Mg(2+)
  Function: Functions in two distinct reactions of the de novo folate biosynthetic pathway. Catalyzes the addition of a glutamate residue to dihydropteroate (7,8-dihydropteroate or H2Pte) to form dihydrofolate (7,8-dihydrofolate monoglutamate or H2Pte-Glu). Also catalyzes successive additions of L-glutamate to tetrahydrofolate or 10-formyltetrahydrofolate or 5,10-methylenetetrahydrofolate, leading to folylpolyglutamate derivatives.
  Evidence for the pathway: by similarity
